A drug

[Properties]
* Formula: C9H9NO3. C6H12N4
* Exact mass: 319.1644
* Mol weight: 319.36

[Efficacy]
* Antibacterial, Antiseptic

The drug described above: Methenamine hippurate (JAN/USP)
KEGG drug D00855
Also called: Hiprex (TN); Urex (TN)

[Classification]
* Anatomical Therapeutic Chemical (ATC) classification > J ANTIINFECTIVES FOR SYSTEMIC USE > J01 ANTIBACTERIALS FOR SYSTEMIC USE > J01X OTHER ANTIBACTERIALS > J01XX Other antibacterials > J01XX05 Methenamine
* USP drug classification > Antibacterials > Antibacterials, Other > Methenamine
* Antimicrobials > Antibacterials > Bactericidal action > Adamantane

[Comment]
* Adamantane derivative
* ATC code: J01XX05
* Chemical structure group: DG00635
* Product (DG00635): D00855<US>

[Cross-references]
* CAS: 5714-73-8
* PubChem: 7847920
* ChEBI: 6825
* LigandBox: D00855
* J-GLOBAL: J244.728B
